Reaction: NADP+ + 2'-Hydroxydihydrodaidzein <-> H+ + NADPH + 2'-Hydroxydaidzein (SABIO-RK)
Pathways: Biosynthesis of secondary metabolites; Isoflavonoid biosynthesis
KEGG Reaction: R03962